Organism: Escherichia coli K-12 MG1655
General function: transport
Specific function: Involved in transport.

Gene Ontology:
Function: integral component of membrane; plasma membrane; transport

Protein: Uncharacterized protein YeiB (yeiB, b2152, UniProt P25747)